Type: protein
Organism: Homo sapiens

Curated causal relations that act on it:
TFEB (Transcription factor EB) increases the expression of [this protein] by transcriptional regulation (indirect).
  Evidence (PMID 30145926): Inhibition of DNM or dynein-mediated endocytic trafficking for up to 1 h resulted in translocation of TFEB-GFP to the nucleus in P8B11-HeLa cells (Figure 5(a-c) and a correlated increase in transcription of TFEB-target genes, including MAP1LC3/LC3, SQSTM1, MCOLN1, CTSB, CTSF, and TFEB

Regulated entity: MOGAT2
Identifier: Q3SYC2
Protein name: 2-acylglycerol O-acyltransferase 2